Enzyme: 10-epi-cubebol synthase
EC 4.2.3.175
Class: Lyases > Carbon-oxygen lyases > Acting on phosphates
Systematic name: (2E,6E)-farnesyl-diphosphate diphosphate-lyase (cyclizing, 10-epi-cubebol-forming)
Also called: sce6369

[Reaction]
  (2E,6E)-farnesyl diphosphate + H2O = 10-epi-cubebol + diphosphate

[Reactions in KEGG]
  trans,trans-Farnesyl diphosphate + H2O <=> 10-epi-Cubebol + Diphosphate (R11840)

[Substrates]
  (2E,6E)-farnesyl diphosphate; H2O

[Products]
  10-epi-cubebol; diphosphate

[Comment]
  Isolated from the bacterium Sorangium cellulosum So ce56. The enzyme is also responsible for the formation of trace amounts of many other sesquiterpenes, mainly cadinanes and cubebanes.

[Orthologs]
  10-epi-cubebol synthase (K23031)

[History]
  EC 4.2.3.175 created 2017

[References]
  Schifrin A et al. A single terpene synthase is responsible for a wide variety of sesquiterpenes in Sorangium cellulosum Soce56. Org Biomol Chem 14:3385-93 (2016) PMID:26947062
